Relations of Homo sapiens RAET1K in Comparative Toxicogenomics Database, through Pathway Commons

RAET1K is affected by bisphenol A [PMID 31601247, 31715268]; ethylparaben [PMID 37690743]; methylisothiazolinone [PMID 31629900]; silicon dioxide [PMID 34973136]; sunitinib [PMID 31533062].